Heparan sulfate biosynthesis in Xenopus tropicalis (Western clawed frog) (Silurana tropicalis)

Class: Glycan metabolism

Member: Bifunctional heparan sulfate N-deacetylase/N-sulfotransferase 1, gene ndst1, UniProt Q5U4X8, EC 3.5.1.-, 2.8.2.8
  alpha-D-glucosaminyl-[heparan sulfate](n) + 3'-phosphoadenylyl sulfate => N-sulfo-alpha-D-glucosaminyl-[heparan sulfate](n) + adenosine 3',5'-bisphosphate + 2 H(+) [RHEA:21980]
  Location: Golgi apparatus membrane; Single-pass type II membrane protein. Golgi apparatus, trans-Golgi network membrane; Single-pass type II membrane protein
  Evidence for the pathway: by similarity
